Scheme illustration of the ZnO–Au@mSiO2 NPs for cancer immunotherapy
Zinc-based radioenhancers to activate tumor radioimmunotherapy by PD-L1 and cGAS-STING pathway. Mengjiao Xu, et al. J Nanobiotechnology. 2024;22(NA). PMC11657496, S1

Scheme illustration of the ZnO–Au@mSiO2 NPs for cancer immunotherapy. Mesoporous silica-encapsulated gold (Au@mSiO2) nanoparticles were used as carriers for Zn2+-dependent DNAzyme, which can act to degrade PD-L1, only after being activated by Zn2+. ZnO, as a double activator for DNAzyme and cGAS-STING, was used as a “caretaker” to block off the pore of the SiO2 for stability and safety (ZnO–Au@mSiO2). The nanoparticles exposed to X-ray could enhance oxidative stress and immunogenic cell death (ICD), which would cause tumor cell apoptosis and activate the tumor immune response; the released Zn2+ in acidic microenvironment activate the cGAS-STING signaling pathway for further amplifying the immune response, and activate DNAzyme for regulating PD-1/PD-L1 immunosuppression
